Subunit: NACC1
Organism: Homo sapiens

Complexes listed under this subunit:
1. NACC1 x2 [PDB; PDB:4u2n, PDB:8yzs, PDB:3ga1]